Reaction: H2O + Dansyl-Phe-Phe-Arg <-> L-Arginine + Dansyl-Phe-Phe (SABIO-RK)
MetaNetX Reaction: MNXR131273

Anas platyrhynchos: metallocarboxypeptidase D (EC 3.4.17.22), CPD (Q90240). Source: gp180, a protein that binds duck hepatitis B virus particles, has metallocarboxypeptidase D-like enzymatic activity (PMID 9525948).
  - Dansyl-Phe-Phe-Arg + H2O => Dansyl-Phe-Phe + L-Arginine; rate law Michaelis-Menten; recombinant; pH 5.5, 37 °C; kcat/Km(Dansyl-Phe-Phe-Arg) 8e+05 ± 2e+05 M^-1 s^-1, concentration(Dansyl-Phe-Phe-Arg) 1.25e-05 to 0.0004 M, kcat 17 ± 1 s^-1, Km(Dansyl-Phe-Phe-Arg) 2.1e-05 ± 4e-06 M